MNXR191177: L-1-phosphatidylethanolamine:L-serine phosphatidyltransferase

Reaction: ps_BS (MNXM1108037) + ethanolamine (MNXM218) = phosphatidylethanolamine (MNXM115) + L-serine (MNXM737787)
Mass and charge balanced.
Compounds:
- ps_BS (MNXM1108037; seedM:cpd11455), C8H11NO10P*2, charge -1, SMILES [*]C(=O)OCC(COP(=O)([O-])OC[C@H]([NH3+])C(=O)[O-])OC([*])=O
- ethanolamine (MNXM218; chebi:57603), C2H8NO, charge 1, SMILES [NH3+]CCO
- phosphatidylethanolamine (MNXM115; chebi:16038), C7H12NO8P*2, charge 0, SMILES [*]C(=O)OCC(COP(=O)(O)OCCN)OC([*])=O
- L-serine (MNXM737787; chebi:33384), C3H7NO3, charge 0, SMILES [NH3+][C@@H](CO)C(=O)[O-]
EC numbers: 2.7.8.29 (L-serine-phosphatidylethanolamine phosphatidyltransferase)

The same reaction in each source database:
- ModelSEED rxn07254 (L-1-phosphatidylethanolamine:L-serine phosphatidyltransferase; R07376): L-Serine + Phosphatidylethanolamine = Aminoethanol + ps_BS
